MNXR143723: UTP:N-acetyl-alpha-D-muramate-1-phosphate uridylyltransferase

Reaction: UTP + H(+) + N-acetyl-alpha-D-muramate 1-phosphate = UDP-N-acetyl-alpha-D-muramate + diphosphate
Mass and charge balanced.
Compounds:
- UTP (MNXM1101474; chebi:46398), C9H11N2O15P3, charge -4, SMILES O=C1C=CN([C@@H]2O[C@H](COP(=O)([O-])OP(=O)([O-])OP(=O)([O-])[O-])[C@@H](O)[C@H]2O)C(=O)N1
- H(+) (MNXM1; mnx:PROTON), H, charge 1, SMILES [H+]
- N-acetyl-alpha-D-muramate 1-phosphate (MNXM63569; chebi:137594), C11H17NO11P, charge -3, SMILES CC(=O)N[C@H]1[C@@H](OP(=O)([O-])[O-])O[C@H](CO)[C@@H](O)[C@@H]1O[C@H](C)C(=O)[O-]
- UDP-N-acetyl-alpha-D-muramate (MNXM1107410; chebi:70757), C20H28N3O19P2, charge -3, SMILES CC(=O)N[C@H]1[C@@H](OP(=O)([O-])OP(=O)([O-])OC[C@H]2O[C@@H](N3C=CC(=O)NC3=O)[C@H](O)[C@@H]2O)O[C@H](CO)[C@@H](O)[C@@H]1O[C@H](C)C(=O)[O-]
- diphosphate (MNXM11; chebi:33019), HO7P2, charge -3, SMILES [H]OP(=O)([O-])OP(=O)([O-])[O-]
EC numbers: 2.7.7.99 (N-acetyl-alpha-D-muramate 1-phosphate uridylyltransferase)

The same reaction in each source database:
- KEGG R11025 (UTP:N-acetyl-alpha-D-muramate-1-phosphate uridylyltransferase): N-Acetylmuramic acid alpha-1-phosphate + UTP <=> UDP-N-acetylmuramate + Diphosphate
